Reaction: NADH + H+ + Ubiquinone-10 <-> NAD+ + Ubiquinol (SABIO-RK)

Rattus norvegicus: With a quinone or similar compound as acceptor (EC 1.6.5). Source: Characterization of NAD(P)H-dependent ubiquinone reductase activities in rat liver microsomes (PMID 8443209).
  - H+ + NADH + Ubiquinone-10 => NAD+ + Ubiquinol; tissue liver; cofactor Mg2+; rate law Michaelis-Menten; pH 7.4, 37 °C; concentration(Mg2+) 0.01 M, concentration(Ubiquinone-10) 3e-06 to 3e-05 M, concentration(NADH) 0.0002 to 0.0015 M, Km(NADH) 0.0004 M, concentration(unknown compound) 1 mg/ml, Vmax 2.833e-08 mol s^-1 g^-1
  - H+ + Ubiquinone-10 + NADH => NAD+ + Ubiquinol; tissue liver; inhibited by Rotenone; cofactor Mg2+; rate law Michaelis-Menten; pH 7.5, 37 °C; Km(NADH) 0.0009 M, concentration(Ubiquinone-10) 3e-06 to 3e-05 M, concentration(Mg2+) 0.01 M, concentration(Rotenone) 5e-06 M, concentration(NADH) 0.0002 to 0.0015 M, Vmax 1.667e-08 mol s^-1 g^-1, concentration(unknown compound) 1 mg/ml
  - H+ + Ubiquinone-10 + NADH => NAD+ + Ubiquinol; tissue liver; inhibited by Rotenone; cofactor Mg2+; rate law Michaelis-Menten; pH 7.5, 37 °C; Km(NADH) 0.0002 M, concentration(Rotenone) 5e-06 M, concentration(NADH) 0.0002 to 0.0015 M, concentration(unknown compound) 1 mg/ml, concentration(Ubiquinone-10) 3e-06 to 3e-05 M, concentration(Mg2+) 0.01 M, Vmax 1.167e-08 mol s^-1 g^-1
  - Ubiquinone-10 + NADH + H+ => NAD+ + Ubiquinol; tissue liver; cofactor Mg2+; rate law Michaelis-Menten; pH 7.5, 37 °C; Km(Ubiquinone-10) 1.5e-05 M, concentration(NADH) 0.0015 M, concentration(Ubiquinone-10) 9e-06 to 6e-05 M, concentration(Mg2+) 0.01 M, concentration(unknown compound) 1 mg/ml
  - H+ + NADH + Ubiquinone-10 => NAD+ + Ubiquinol; tissue liver; inhibited by Dicumarol; cofactor Mg2+; concentration(Ubiquinone-10) 3e-05 M, concentration(Dicoumarol) 0 to 0.0001 M, IC50(Dicoumarol) 0.0001 M, concentration(NADH) 0.0015 M, concentration(Mg2+) 0.01 M, concentration(Enzyme) 1 mg/ml